The Branched Chain Amino Acid:Cation Symporter (LIVCS) Family (TC 2.A.26)

Transporter Classification Database family. Class 2: Electrochemical Potential-driven Transporters; subclass 2.A: Porters (uniporters, symporters, antiporters). Superfamily: APC Superfamily. 10 transport systems.

2.A.26.1.1  Branched chain amino acid: Na+ symporter
Example: BraB of Pseudomonas aeruginosa [Gram-negative bacteria]
Substrates: sodium(1+), branched-chain amino acid
Protein: braB (P19072) - Branched-chain amino acid transport system 2 carrier protein - Pseudomonas aeruginosa (strain ATCC 15692 / DSM 22644 / CIP 104116 / JCM 14847 / LMG 12228 / 1C / PRS 101 / PAO1) - 12 TMS - Cell inner membrane / Multi-pass membrane protein
PMIDs: 2111004, 10984043
Pfam: PF05525

2.A.26.1.2  Ile/Val:H+ symporter
Example: BraZ of Pseudomonas aeruginosa [Gram-negative bacteria]
Substrates: hydron, L-isoleucine, valine
Protein: braZ (P25185) - Branched-chain amino acid transport system 3 carrier protein - Pseudomonas aeruginosa (strain ATCC 15692 / DSM 22644 / CIP 104116 / JCM 14847 / LMG 12228 / 1C / PRS 101 / PAO1) - 12 TMS - Cell inner membrane / Multi-pass membrane protein
PMIDs: 1900503, 10984043
Pfam: PF05525

2.A.26.1.3  Branched chain amino acid:H+ symporter
Example: BrnQ of Lactobacillus delbrueckii [Gram-positive bacteria]
Substrates: hydron, branched-chain amino acid
Protein: brnQ (P54104) - Branched-chain amino acid permease BrnQ - Lactobacillus delbrueckii subsp. lactis - 12 TMS - Cell membrane / Multi-pass membrane protein
PMIDs: 8544834
Pfam: PF05525

2.A.26.1.4  The branched chain amino acid transporter BrnQ (transports Leu, Ile, Val, Phe, and Met) (Braun et al., 2008).
Example: BrnQ of Chlamydia trachomatis (O84558) [Bacteria]
Substrates: branched-chain amino acid
Protein: O84558 - BrnQ - Chlamydia trachomatis - 11 TMS - Secreted
PMIDs: 9784136
Pfam: PF05525

2.A.26.1.5  LIVCS family member of 429 aas and 12 TMSs.
Example: LIV transporter of Blautia hydrogenotrophica [Firmicutes]
Substrates: branched-chain amino acid
Protein: C0CGS2 - Putative uncharacterized protein - Blautia hydrogenotrophica DSM 10507 - 12 TMS

2.A.26.1.6  Uncharacterized protein of 430 aas and 12 TMSs.
Example: UP of Arcobacter butzleri [Proteobacteria]
Protein: S5PB54 - Branched-chain amino acid transport system II carrier protein - Arcobacter butzleri 7h1h - 12 TMS

2.A.26.1.7  LIV transporter of 411 aas and 12 TMSs
Example: LIV transporter of Mycoplasma sp. [Tenericutes]
Substrates: branched-chain amino acid
Protein: R7HFL8 - Uncharacterized protein - Mycoplasma sp. CAG:472 - 12 TMS

2.A.26.1.8  LIV transporter of 445 aas and 12 TMSs.
Example: lIV transporter of Desulfovibrio desulfuricans [Proteobacteria]
Substrates: branched-chain amino acid
Protein: B8J0B8 - Branched-chain amino acid transport system II carrier protein - Desulfovibrio desulfuricans (strain ATCC 27774 / DSM 6949) - 12 TMS

2.A.26.1.9  Branched chain amino acid (Leucine, Isoleucine, Valine) transporter of 456 aas and 12 TMSs, BrnQ (Trip et al. 2013).
Example: BrnQ of Lactococcus lactis [Firmicutes]
Substrates: branched-chain amino acid
Protein: F2HK99 - BrnQ protein - Lactococcus lactis subsp. lactis (strain CV56) - 12 TMS

2.A.26.1.10  Branched chain amino acid transporter 2 of 439 aas and 12 TMSs, BrnQ (Guardiola et al. 1974).
Example: BrnQ of E. coli
Substrates: L-threonine, L-isoleucine, L-valine, L-leucine, branched-chain amino acid
Protein: brnQ (P0AD99) - Branched-chain amino acid permease BrnQ - Escherichia coli (strain K12) - 12 TMS - Cell inner membrane / Multi-pass membrane protein